Organism: Homo sapiens
Source: CORUM
Cell line: HEK293 cells
Purification: beta galactosidase complementation
Reference: PMID 17023202

Subunits (2):
- GPR4 (G protein-coupled receptor 4): G-protein coupled receptor 4
- S1PR2 (sphingosine-1-phosphate receptor 2): Sphingosine 1-phosphate receptor 2

Complex: GPR4-S1PR2 complex
Functions: sphingosine-1-phosphate receptor signaling pathway; G protein-coupled receptor signaling pathway
